Integration of the tricarboxylic acid (TCA) cycle with cAMP signaling and Sfl2 pathways in the regulation of CO2 sensing and hyphal development in Candida albicans
Integration of the tricarboxylic acid (TCA) cycle with cAMP signaling and Sfl2 pathways in the regulation of CO2 sensing and hyphal development in Candida albicans. Li Tao, et al. PLoS Genet. 2017 Aug;13(8):e1006949. PMC5567665, F11

Both pathways play key roles in CO2 sensing and CO2-induced hyphal growth. The Ras1-cAMP pathway controls the TCA cycle predominantly through transcriptional regulators Efg1 and Sfl2. In turn, the TCA cycle affects the Ras1-cAMP pathway by altering the intracellular levels of ATP and the signaling molecule CO2. Efg1 and Sfl2 likely regulate each other through both transcriptional alterations and physical interactions.
